# CyclinD1/CDK6
Type: complex
Organism: Homo sapiens
Identifier: SIGNOR-C143
Members: CCND1, CDK6

Targets:
CyclinD1/CDK6 (complex) up-regulates G0/G1_transition (phenotype) (indirect). PMID 12640120
CyclinD1/CDK6 (complex) up-regulates the activity of NDEL1 by phosphorylation at Thr245. PMID 12796778
CyclinD1/CDK6 (complex) up-regulates the activity of TSC2 by phosphorylation at Ser1452, Ser1217. PMID 32294430
CyclinD1/CDK6 (complex) down-regulates the activity of CTNNB1 by phosphorylation at Ser45. PMID 17208333